One subsystem of Lesiczka2024 - Genome-scale metabolic model of Rickettsia helvetica (BioModels MODEL2404170002), a genome-scale metabolic model of Rickettsia helvetica: 4 reactions and 4 genes.
The model assigns no subsystems; reactions are grouped by the KEGG pathway of their KEGG reaction, so a group may be only a fragment of its pathway.

1. Succinate-semialdehyde dehydrogenase (NAD), EC 1.2.1.16, 1.2.1.24
   H2O + Nicotinamide adenine dinucleotide + Succinic semialdehyde -> 2 H+ + Nicotinamide adenine dinucleotide - reduced + Succinate  (cytosol)
   Genes: Ir9_Rh_01249
   Rhea 13217, 13218; KEGG R00713; MetaNetX MNXR104540

2. Succinate-semialdehyde dehydrogenase (NADP), EC 1.2.1.16, 1.2.1.79
   H2O + Nicotinamide adenine dinucleotide phosphate + Succinic semialdehyde -> 2 H+ + Nicotinamide adenine dinucleotide phosphate - reduced + Succinate  (cytosol)
   Genes: Ir9_Rh_01249 or Ir9_Rh_01250
   Rhea 13213, 13214; KEGG R00714; MetaNetX MNXR104541

3. Tyrosine transaminase, EC 2.6.1.1, 2.6.1.5, 2.6.1.57, 2.6.1.9
   2-Oxoglutarate + L-Tyrosine <-> 3-(4-Hydroxyphenyl)pyruvate + L-Glutamate  (cytosol)
   Genes: Ir9_Rh_00682 or Ir9_Rh_01219
   Rhea 15093, 15094; KEGG R00734; MetaNetX MNXR105000

4. Tyrosine transaminase  irreversible, EC 2.6.1.1, 2.6.1.5, 2.6.1.57, 2.6.1.9
   3-(4-Hydroxyphenyl)pyruvate + L-Glutamate -> 2-Oxoglutarate + L-Tyrosine  (cytosol)
   Genes: Ir9_Rh_00682
   Rhea 15093, 15094; KEGG R00734; MetaNetX MNXR105000

Subsystem: Tyrosine metabolism